11-Oxygenated C19 steroids are the predominant androgens responsible for hyperandrogenemia in Cushing’s disease
11-Oxygenated C19 steroids are the predominant androgens responsible for hyperandrogenemia in Cushing’s disease. Hanna F Nowotny, et al. Eur J Endocrinol. 2022 Nov 1;187(5):663-673. PMC9578081, F5

Adrenal steroidogenesis and the effect of the two steroidogenesis inhibitors metyrapone and osilodrostat. (A) Pathway of adrenal steroidogenesis including 11oxC19 androgen synthesis. (B) Effect of the steroidogenesis inhibitors metyrapone and osilodrostat on adrenal steroidogenesis including inhibition of CYP11B1, CYP11B2 and also the cholesterol side chain cleavage complex, 17α-hydroxylase and 21-hydroxylase.

Candidate Homo sapiens genes, from OCR of the figure and alias matching: STAR, CYP11A1, CYP17A1, HSD3B2, CYB5A, AKR1C3, SRD5A1, CYP21A2, HSD11B2, CYP11B2, CRH
